Uncharacterized protein YgfK (ygfK, b2878, UniProt Q46811)

Organism: Escherichia coli K-12 MG1655
General function: glutamate biosynthetic process

Pathways
Selenoamino acid metabolism (ec00450)

Reactions
Selenite + Water + Acceptor <=> Selenate + Reduced acceptor

Gene Ontology
Function: 4 iron, 4 sulfur cluster binding; cytoplasm; glutamate biosynthetic process; iron ion binding; oxidoreductase activity